MNXR118620: reaction in the MetaNetX namespace

Reaction: a reduced two electron carrier + gibberellin A37 (closed lactone form) + O2 = Gibberellin A38 + Acceptor + H2O
Not balanced or not checked.
Compounds:
- a reduced two electron carrier (MNXM36; metacycM:Donor-H2), H4*, charge 0, SMILES [H][*]([H])([H])[H]
- gibberellin A37 (closed lactone form) (MNXM731850; metacycM:CPD-6974), C20H25O5, charge -1, SMILES C=C1C[C@]23C[C@H]1CC[C@H]2[C@@]12CC[C@H](O)[C@](C)(C(=O)OC1)[C@H]2[C@@H]3C(=O)[O-]
- O2 (MNXM735438; chebi:15379), O2, charge 0, SMILES O=O
- Gibberellin A38 (MNXM731852; chebi:175651), C20H25O6, charge -1, SMILES C=C1C[C@]23C[C@@]1(O)CC[C@H]2[C@@]12CC[C@H](O)[C@](C)(C(=O)OC1)[C@H]2[C@@H]3C(=O)[O-]
- Acceptor (MNXM8975; keggC:C00028)
- H2O (WATER; mnx:WATER), H2O, charge 0, SMILES [H]O[H]

The same reaction in each source database:
- MetaCyc RXN-14332: gibberellin A37 (closed lactone form) + dioxygen + a reduced two electron carrier => gibberellin A38 + H2O + an oxidized electron carrier
- ModelSEED rxn41915: O2 + Gibberellin A37 + Donor-H2 = H2O + Acceptor + GA38
